Psme3: innate immunity interactions
Curated in InnateDB. Organism: Mus musculus.

- Map3k3 interacts with Psme3 (physical association). pull down, fibroblast, kidney, PMID 12650640; anti tag coimmunoprecipitation, fibroblast, kidney, PMID 12650640
- Phosphorylation of Psme3 by Map3k3 (phosphorylation reaction; Map3k3 as enzyme, Psme3 as enzyme target). in-gel kinase assay, PMID 12650640